Type: synthetic organic

Targets:
1. Plasmodium falciparum non-SERCA-type Ca2+ -transporting P-ATPase (pEC50 7.4; plasmodium falciparum k1; SYBR Green I assay; PMID 25453091)
2. Plasmodium falciparum non-SERCA-type Ca2+ -transporting P-ATPase (pEC50 7.2; plasmodium falciparum v1/s; SYBR Green I assay; PMID 25453091)
3. Plasmodium falciparum non-SERCA-type Ca2+ -transporting P-ATPase (pEC50 7.7; plasmodium falciparum dd2; SYBR Green I assay; PMID 25453091)
4. Plasmodium falciparum non-SERCA-type Ca2+ -transporting P-ATPase [ATP4] (pEC50 7.5; plasmodium falciparum 3d7; SYBR Green I assay; PMID 25453091)

Ligand: (+)-SJ733